Organism: Wolinella succinogenes (strain ATCC 29543 / DSM 1740 / CCUG 13145 / JCM 31913 / LMG 7466 / NCTC 11488 / FDC 602W) (Vibrio succinogenes)

Member: Elongation factor P, gene efp (WS1279), UniProt Q7M904
  Location: Cytoplasm
  Function: Involved in peptide bond synthesis. Stimulates efficient translation and peptide-bond synthesis on native or reconstituted 70S ribosomes in vitro. Probably functions indirectly by altering the affinity of the ribosome for aminoacyl-tRNA, thus increasing their reactivity as acceptors for peptidyl transferase.
  Evidence for the pathway: by sequence model

Pathway: polypeptide chain elongation (protein biosynthesis) in Wolinella succinogenes (strain ATCC 29543 / DSM 1740 / CCUG 13145 / JCM 31913 / LMG 7466 / NCTC 11488 / FDC 602W) (Vibrio succinogenes).
